MNXR148605: prephytoene diphosphate:geranylgeranyl-diphosphate geranylgeranyltransferase

Reaction: diphosphate (MNXM11) + 15-cis-phytoene (MNXM1370262) = (1R,2R,3R)-prephytoene diphosphate (MNXM1363927)
Mass and charge balanced.
Compounds:
- diphosphate (MNXM11; chebi:33019), HO7P2, charge -3, SMILES [H]OP(=O)([O-])OP(=O)([O-])[O-]
- 15-cis-phytoene (MNXM1370262; chebi:27787), C40H64, charge 0, SMILES CC(C)=CCC/C(C)=C/CC/C(C)=C/CC/C(C)=C/C=C\C=C(/C)CC/C=C(\C)CC/C=C(\C)CCC=C(C)C
- (1R,2R,3R)-prephytoene diphosphate (MNXM1363927; chebi:58011), C40H65O7P2, charge -3, SMILES CC(C)=CCC/C(C)=C/CC/C(C)=C/CC/C(C)=C/[C@@H]1[C@@H](COP(=O)([O-])OP(=O)([O-])[O-])[C@]1(C)CC/C=C(\C)CC/C=C(\C)CCC=C(C)C
EC numbers: 2.5.1.32 (15-cis-phytoene synthase)

The same reaction in each source database:
- KEGG R04218 (prephytoene diphosphate:geranylgeranyl-diphosphate geranylgeranyltransferase): Prephytoene diphosphate <=> Diphosphate + 15-cis-Phytoene
- Rhea 34479: (1R,2R,3R)-prephytoene diphosphate = 15-cis-phytoene + diphosphate
